2(1H)-Quinolinone (cpd03838) in ModelSEED biochemistry

formula C9H7NO, charge 0, mass 145.0

Formed in:
- H2O + Cinchonic acid + A <=> 2(1H)-Quinolinone + AH2 (rxn06873, EC 1.3.99.19)
- H2O + Quinoline + A <=> 2(1H)-Quinolinone + AH2 (rxn11648, EC 1.3.99.17)